C1y-C2x:O2x-*:C1y+C1y-C1y+C2x; C1y-C2x:O2x-*:C1y+C8y-C2x+C8y
KEGG reaction class RC01727 (atom-type changes at the reaction centre, the different atoms and the matched atoms)

[Substrate-product pairs]
1,2-Dihydronaphthalene-1,2-diol / 1,2-Dihydroxy-3,4-epoxy-1,2,3,4-tetrahydronaphthalene
Benzo[a]pyrene-7,8-dihydrodiol / Benzo[a]pyrene-7,8-dihydrodiol-9,10-oxide
trans-3,4-Dihydro-3,4-dihydroxy-7,12-dimethylbenz[a]anthracene / (1aalpha,2beta,3alpha,11calpha)-1a,2,3,11c-Tetrahydro-6,11-dimethylbenzo[6,7]phenanthro[3,4-b]oxirene-2,3-diol

[Reactions]
1,2-Dihydronaphthalene-1,2-diol + NADPH + Oxygen + H+ <=> 1,2-Dihydroxy-3,4-epoxy-1,2,3,4-tetrahydronaphthalene + NADP+ + H2O (R07016)
Benzo[a]pyrene-7,8-dihydrodiol + NADPH + Oxygen + H+ <=> Benzo[a]pyrene-7,8-dihydrodiol-9,10-oxide + NADP+ + H2O (R07085)
trans-3,4-Dihydro-3,4-dihydroxy-7,12-dimethylbenz[a]anthracene + Oxygen + NADPH + H+ <=> (1aalpha,2beta,3alpha,11calpha)-1a,2,3,11c-Tetrahydro-6,11-dimethylbenzo[6,7]phenanthro[3,4-b]oxirene-2,3-diol + H2O + NADP+ (R09418)

[Pathways]
Metabolism of xenobiotics by cytochrome P450 (rn00980)

[Orthologs]
cytochrome P450 family 1 subfamily A1 [EC:1.14.14.1] (K07408)
cytochrome P450 family 1 subfamily B1 [EC:1.14.14.1] (K07410)
cytochrome P450 family 3 subfamily A4 [EC:1.14.13.32 1.14.14.55 1.14.14.56 1.14.14.57 1.14.14.73 1.14.14.-] (K17689)
cytochrome P450 family 2 subfamily C9 [EC:1.14.14.51 1.14.14.52 1.14.14.53 1.14.14.-] (K17719)
